Pathway figure: Major oncogenic signaling pathway alterations in urothelial carcinoma
Paper: Advanced Urothelial Carcinoma: Overcoming Treatment Resistance through Novel Treatment Approaches. Richard M. Bambury, et al. Front Pharmacol. 2013;4:3. PMC3565214, Figure 1
Possible Homo sapiens genes, matched automatically to the figure's text: FGFR3, PTEN, TSC1, TSC2, MTOR

Caption: Major oncogenic signaling pathway alterations in urothelial carcinoma. Each potential target is identified with the proportion of muscle invasive UC known to have oncogenic alterations in the signaling molecule. Superscript denotes reference article. 1Lae et al., ; 2Tomlinson et al., ; 3Kompier et al., ; 4Ching and Hansel, ; 5Boulalas et al.,
